# GNAI1 (G protein subunit alpha i1)

Organism: Homo sapiens
Source: PhosphoSitePlus regulatory sites

Modified sites with a known effect (3):
- Y154 phosphorylation: QLNDSAAyYLNDLDR | domain G-alpha | function: enzymatic activity, induced | process: carcinogenesis, induced; signaling pathway regulation | PMID 33139573
- Y155 phosphorylation: LNDSAAYyLNDLDRI | domain G-alpha | function: enzymatic activity, induced | process: carcinogenesis, induced; signaling pathway regulation | PMID 33139573
- Y320 phosphorylation: RKDTKEIyTHFTCAT | domain G-alpha | function: enzymatic activity, induced | process: carcinogenesis, induced; signaling pathway regulation | PMID 33139573

Protein type: G protein; G protein, heterotrimeric; G protein, heterotrimeric alpha G((i/o/t/z))
UniProt: P63096
